Reaction: (22S)-22-hydroxycampest-4-en-3-one (MNXM1371528) + [Oxidized NADPH---hemoprotein reductase] (MNXM729103) + 2 H2O (WATER) = 22alpha-Hydroxy-campesterol (MNXM1371628) + [Reduced NADPH---hemoprotein reductase] (MNXM728239) + O2 (MNXM735438)
Not balanced or not checked.
Compounds:
- (22S)-22-hydroxycampest-4-en-3-one (MNXM1371528; chebi:72330), C28H46O2, charge 0, SMILES CC(C)[C@H](C)C[C@H](O)[C@@H](C)[C@H]1CC[C@H]2[C@@H]3CCC4=CC(=O)CC[C@]4(C)[C@H]3CC[C@]12C
- [Oxidized NADPH---hemoprotein reductase] (MNXM729103; keggC:C03161)
- H2O (WATER; mnx:WATER), H2O, charge 0, SMILES [H]O[H]
- 22alpha-Hydroxy-campesterol (MNXM1371628; keggC:C15795), C28H48O2, charge 0, SMILES CC(C)[C@H](C)C[C@H](O)[C@@H](C)[C@H]1CCC2[C@@H]3CC=C4C[C@@H](O)CC[C@]4(C)[C@H]3CC[C@@]21C
- [Reduced NADPH---hemoprotein reductase] (MNXM728239; keggC:C03024)
- O2 (MNXM735438; chebi:15379), O2, charge 0, SMILES O=O

The same reaction in each source database:
- KEGG: 22alpha-Hydroxy-campesterol + [Reduced NADPH---hemoprotein reductase] + Oxygen <=> (22S)-22-Hydroxycampest-4-en-3-one + [Oxidized NADPH---hemoprotein reductase] + 2 H2O

Names: (22S)-22-hydroxycampesterol,[reduced NADPH-hemoprotein reductase]:oxygen 3-oxidoreductase; 3beta,22alpha-dihydroxysteroid 3-dehydrogenase
EC numbers: 1.14.19.79 (3beta,22alpha-dihydroxysteroid 3-dehydrogenase)
Source identifiers: KEGG R07446
MetaNetX MNXR196009
